Traditional Chinese Medicine in Bone Regeneration and Osteoporosis
Role of Traditional Chinese Medicine in Bone Regeneration and Osteoporosis. Zhicai Peng, et al. Front Bioeng Biotechnol. 2022;10:911326. PMC9194098, F2

The Signaling pathway involved in TCM induced osteoblastogenesis.

Candidate Homo sapiens genes, from OCR of the figure and alias matching: CTNNB1, SEMA3A, NRP1, GSK3B, BMP2
